Mitochondrial pyruvate dehydrogenase complex
Organism: Saccharomyces cerevisiae S288C
Complex Portal accession: CPX-3207
Also called: PDH; pyruvate dehydrogenase complex (lipoamide)
Assembly: Hetero 132-mer

Mitochondrial matrix enzyme that converts pyruvate to acetyl-CoA and CO2. This provides a metabolic connection between glycolysis, whose end product is pyruvate, and the tricarboxylic acid cycle, which starts with acetyl-CoA. Pyruvate dehydrogenase (PDH) activity is negatively regulated via phosphorylation of its PDA1 subunit. The protein kinases PKP1 (P40530) and PKP2 (P53170) phosphorylate PDA1, and the protein phosphatases PTC5 (Q12511) and PTC6 (P25646) mediate its dephosphorylation.

Properties: Pyruvate dehydrogenase consists of five subunits that are assembled into a huge heteromultimer of 8-9 megadaltons. The core is comprised of 60 copies of LAT1 (also known as E2; dihydrolipoamide acyltransferase) that form a pentagonal dodecahedron. Twelve copies of LDD1 (also known as E3; dihydrolipoamide dehydrogenase) are attached to the LAT1 core via the binding protein PDX1. A variable number of PDA1 and PDB1 (also known as E1 alpha and E1 beta, respectively) subunits bind as heterotetramers to the LAT1 core. In the reaction mediated by the PDH complex, pyruvate becomes covalently linked to the thiamine diphosphate (TPP) cofactor of E1 (PDA1 and PDB1), creating 2-alpha-hydroxy-ethyl-TPP. The alpha-hydroxy group of 2-alpha-hydroxy-ethyl-TPP is subsequently oxidized, creating an acetyl group that becomes bound to the dihydrolipoyllysine group of E2 (LAT1). LAT1 transfers this acetyl group to CoA to generate acetyl-CoA.

Gene Ontology: pyruvate dehydrogenase complex (GO:0045254); dihydrolipoyl dehydrogenase activity (GO:0004148); pyruvate dehydrogenase (acetyl-transferring) activity (GO:0004739); dihydrolipoyllysine-residue acetyltransferase activity (GO:0004742); acetyl-CoA biosynthetic process from pyruvate (GO:0006086); thiamine pyrophosphate binding (GO:0030976); mitochondrion (GO:0005739)

Components:
- FAD (CHEBI:16238), 1 copy
- thiamine(1+) diphosphate(3-) (CHEBI:58937), 1 copy
- LPD1 (Dihydrolipoyl dehydrogenase, mitochondrial, UniProt P09624), 12 copies
- LAT1 (Dihydrolipoyllysine-residue acetyltransferase component of pyruvate dehydrogenase complex, mitochondrial, UniProt P12695), 60 copies
- PDA1 (Pyruvate dehydrogenase E1 component subunit alpha, mitochondrial, UniProt P16387), 24 copies
- PDX1 (Pyruvate dehydrogenase complex protein X component, mitochondrial, UniProt P16451), 12 copies
- PDB1 (Pyruvate dehydrogenase E1 component subunit beta, mitochondrial, UniProt P32473), 24 copies

EC: 2.3.1.12, 1.2.4.1, 1.8.1.4
Evidence: biological system reconstruction evidence based on inference from background scientific knowledge used in manual assertion (ECO:0005547)
References: PMID 9038189, PMID 18180296, PMID 9123965, PMID 12756305